Organism: Bacillus mycoides (strain KBAB4) (Bacillus weihenstephanensis)

Sub-pathway: L-methionine from L-homocysteine (MetE route)
Step 1 of 1: 5-methyltetrahydropteroyltriglutamate--homocysteine methyltransferase, gene metE (BcerKBAB4_3831), UniProt A9VFA6, EC 2.1.1.14
  5-methyltetrahydropteroyltri-L-glutamate + L-homocysteine = tetrahydropteroyltri-L-glutamate + L-methionine [RHEA:21196]
  Cofactors: Zn(2+)
  Evidence for the pathway: by sequence model

Sub-pathway: O-acetyl-L-homoserine from L-homoserine
Step 1 of 1: Homoserine O-acetyltransferase, gene metAA (BcerKBAB4_5198), UniProt A9VTE3, EC 2.3.1.31
  L-homoserine + acetyl-CoA = O-acetyl-L-homoserine + CoA [RHEA:13701]
  Location: Cytoplasm
  Evidence for the pathway: by sequence model

Pathway: L-methionine biosynthesis via de novo pathway (amino-acid biosynthesis) in Bacillus mycoides (strain KBAB4) (Bacillus weihenstephanensis).
